MNXR180359: Oxidative Phosphorylation

Reaction: 2 NADH (MNXM10) + 4 H(+) (MNXM1) + 2 ADP (MNXM40333) + O2 (MNXM735438) + 2 phosphate (MNXM9) = 2 ATP (MNXM3) + 2 NAD(+) (MNXM8) + 4 H2O (WATER)
Mass and charge balanced.

The same reaction in each source database:
- ModelSEED rxn33680 (Oxidative Phosphorylation; rxn493_m): NADH + 0.5 O2 + ADP + Phosphate + 2 H+ = 2 H2O + ATP + NAD
